Organism: Cutibacterium acnes (strain DSM 16379 / KPA171202) (Propionibacterium acnes)

Sub-pathway: 1,4-dihydroxy-2-naphthoate from chorismate
Step 2 of 7: 2-succinyl-5-enolpyruvyl-6-hydroxy-3-cyclohexene-1-carboxylate synthase, gene menD (PPA0903), UniProt Q6A9B0, EC 2.2.1.9
  isochorismate + 2-oxoglutarate + H(+) = 5-enolpyruvoyl-6-hydroxy-2-succinyl-cyclohex-3-ene-1-carboxylate + CO2 [RHEA:25593]
  Cofactors: Mg(2+), Mn(2+), thiamine diphosphate
  Function: Catalyzes the thiamine diphosphate-dependent decarboxylation of 2-oxoglutarate and the subsequent addition of the resulting succinic semialdehyde-thiamine pyrophosphate anion to isochorismate to yield 2-succinyl-5-enolpyruvyl-6-hydroxy-3-cyclohexene-1-carboxylate (SEPHCHC).
  Evidence for the pathway: by sequence model

Pathway: 1,4-dihydroxy-2-naphthoate biosynthesis (quinol/quinone metabolism) in Cutibacterium acnes (strain DSM 16379 / KPA171202) (Propionibacterium acnes).
